# Ubiquitin E3 ligase (Vhl, Tceb1, Tceb2, Cul2, Rbx1)

Organism: Rattus norvegicus
Source: CORUM
Purification: molecular sieving; chromatography technologies
Reference: PMID 10213691

Ubiquitin E3 ligases covalently attach ubiquitin to a lysine residue on target proteins. The ubiquitin ligase is referred to as an E3 and operates in conjunction with an E1 ubiquitin-activating enzyme and an E2 ubiquitin-conjugating enzyme. Polyubiquitination marks proteins for degradation by the proteasome.

Subunits (5):
- Cul2 (cullin 2): Cullin 2
- Elob (elongin B): Transcription elongation factor B polypeptide 2
- Eloc (elongin C): Transcription elongation factor B polypeptide 1
- Rbx1 (ring-box 1): Protein Rbx1
- Vhl (von Hippel-Lindau tumor suppressor): Von Hippel-Lindau disease tumor suppressor

Synonyms: VHL tumor suppressor complex
Functions: protein ubiquitination; protein binding; ubiquitin-dependent protein catabolic process
